Phenylalanyl--tRNA ligase operon leader peptide (pheM, b1715, UniProt P0AD74)

Organism: Escherichia coli K-12 MG1655
General function: regulation of transcription, DNA-templated

Gene Ontology:
Function: regulation of transcription, DNA-templated